MNXR178793: TRANS-RXNAVI-26433.ce.brachyexp.CPD4FS-6_CPD4FS-6

Reaction: L-gulopyranose [side 1] = L-gulopyranose [side 2]
Mass and charge balanced. Transport between compartments.
Compounds:
- L-gulopyranose (MNXM735566; chebi:37704), C6H12O6, charge 0, SMILES OC[C@@H]1OC(O)[C@@H](O)[C@@H](O)[C@@H]1O

The same reaction in each source database:
- ModelSEED rxn29462 (TRANS-RXNAVI-26433.ce.brachyexp.CPD4FS-6_CPD4FS-6): L-Gulose [outside] = L-Gulose [inside]
